# Heparan sulfate alpha-D-glucosaminide
KEGG compound C04384

Properties:
* Formula: C6H12NO5(C12H19NO19S3)n

Reactions:
* Acetyl-CoA + Heparan sulfate alpha-D-glucosaminide <=> CoA + Heparan sulfate N-acetyl-alpha-D-glucosaminide (R04466, EC 2.3.1.78)

Cross-references:
* PubChem: 7025
* ChEBI: 18137
